L-lactaldehyde degradation (anaerobic)

Organism: Escherichia coli K-12 MG1655
Source: EcoCyc 27.1

Reactions in order:
1. (S)-lactaldehyde + NADH + H+ <=> (S)-propane-1,2-diol + NAD+ (EC 1.1.1.77; LACTALDREDUCT-RXN)
   enzyme: lactaldehyde reductase, encoded by fucO (b2799); cofactors: Fe2+; inhibited by Zn2+, (S)-propane-1,2-diol, pyridine 3-aldehyde adenine dinucleotide, 3-acetyl pyridine adenine dinucleotide; Km NAD+ 10 µM, (S)-propane-1,2-diol 1250 µM, (S)-lactaldehyde 35 µM; evidence: experimental, PMID 4306747, 40956, 7011418, 9851711, 15995211, 361712, 22731523, 20435762, 21685167. Note: The optimum pH for reduction of L-lactaldehyde is 6.5, and the optimum pH for dehydrogenation of L-1,2-propanediol is 9.5. At their respective optimum pH, the reduction reaction is approximately 4x faster than the dehydrogenation reaction [PMID 40956].  L-1,2-propanediol showed substrate inhibition of the dehydrogenation reaction at concentrations above 25 mM [PMID 40956].

Genes (1): fucO

Identifier: PWY0-1315
Pathway class: Lactaldehyde Degradation
Part of: superpathway of fucose and rhamnose degradation
Linked pathways: (S)-lactaldehyde -> L-rhamnose degradation I -> L-fucose degradation I; (S)-propane-1,2-diol -> secretion into environment
Evidence: experimental

Summary:
L-lactaldehyde is one of two products resulting from degradation of the two methylpentoses L-fucose and rhamnose, which are metabolized by an analogous series of reactions.

Anaerobically, lactaldehyde is converted into L-1,2-propanediol by a reversible reaction catalyzed by L-1,2-propanediol oxidoreductase. E. coli excretes L-1,2-propanediol into the medium, possibly by facilitated diffusion [PMID 2644239]. 

Review: Mayer, C. and W. Boos, Hexose/Pentose and Hexitol/Pentitol Metabolism. EcoSal Module 3.4.1
